Compound: Levonordefrin
KEGG compound C11768
Also called: alpha-Methylnoradrenaline

[Properties]
Formula: C9H13NO3
Exact mass: 183.0895
Mol weight: 183.2044

[Comment]
Same as: D02388

[Cross-references]
CAS: 829-74-3
PubChem: 13932
ChEBI: 10304
NIKKAJI: J7.129C
